Pathway: N-acetylmuramate degradation
Organism: Salmonella arizonae (strain ATCC BAA-731 / CDC346-86 / RSK2980)

Class: Amino-sugar metabolism

Regulator: HTH-type transcriptional regulator MurR, gene murR (SARI_00442), UniProt A9MIE1
  Function: Represses the expression of the murPQ operon involved in the uptake and degradation of N-acetylmuramic acid (MurNAc). Binds to two adjacent inverted repeats within the operator region. MurNAc 6-phosphate, the substrate of MurQ, is the specific inducer that weakens binding of MurR to the operator.
